# 3'-NADP+
KEGG compound C22493
Also called: 3'-Nicotinamide adenine dinucleotide phosphate; Nicotinamide adenine dinucleotide 3'-phosphate

[Reactions]
- ATP + NAD+ <=> ADP + 3'-NADP+ (R12980, EC 2.7.1.236)
